SUGP2: innate immunity interactions
Curated in InnateDB. Organism: Homo sapiens.

RNF2 interacts with SUGP2 (physical association). coimmunoprecipitation, epithelial cell, prostate gland, PMID 24457600; affinity chromatography technology, PMID 24457600